21 reactions in ModelSEED biochemistry, ordered through shared intermediates.

1. 4-Coumarate:CoA ligase (AMP-forming) (rxn01182): ATP + CoA + 4-Coumarate <=> PPi + AMP + 4-Coumaroyl-CoA. EC 6.2.1.12; dG'0 -2.8 +/- 0.4 kcal/mol (eQuilibrator)
2. NARINGENIN-CHALCONE-SYNTHASE-RXN (rxn01178): 3 Malonyl-CoA + 4-Coumaroyl-CoA => 4 CoA + 3 CO2 + Apigenin
3. APIGNAR-RXN (rxn30613): Naringenin => 3 H+ + Apigenin
4. unnamed reaction (rxn45934): O2 + Naringenin + Reduced flavin <=> H2O + H+ + Flavin + 2-hydroxynaringenin. EC 1.14.14.cn
5. unnamed reaction (rxn45803): 2-hydroxynaringenin <=> dibenzoylmethane
6. RXN-11684.c (rxn22050): 2 H+ + dibenzoylmethane => H2O + 2-Hydroxy-2,3-dihydrogenistein
7. Malonyl-CoA:4-Coumaroyl-CoA malonyltransferase(cyclizing) (rxn01179): 3 H+ + 3 Malonyl-CoA + 4-Coumaroyl-CoA => 4 CoA + 3 CO2 + Isosalipurpol. EC 2.3.1.74
8. Naringenin chalcone isomerase (rxn19170): Isosalipurpol => Naringenin. EC 5.5.1.6
9. RXN-11467.c (rxn21850): NADPH + 4-Coumaroyl-CoA + FADH2 => NADP + FAD + H+ + 4-hydroxydihydrocinnamoyl-CoA
10. RXN-11468.c (rxn21851): 3 H+ + 3 Malonyl-CoA + 4-hydroxydihydrocinnamoyl-CoA => 4 CoA + 3 CO2 + Phloretin. EC 2.3.1.-, 2.3.1.74
11. unnamed reaction (rxn45769): UDP-glucose + Phloretin => UDP + H+ + 3'-C-glucosylphloretin. dG'0 -14.1 +/- 0.7 kcal/mol (eQuilibrator)
12. unnamed reaction (rxn45020): UDP-glucose + 3'-C-glucosylphloretin => UDP + H+ + 3',5'-di-C-glucosylphloretin. dG'0 -14.2 +/- 0.7 kcal/mol (eQuilibrator)
13. RXN-11685.c (rxn22051): dibenzoylmethane + Glucose => H2O + C-glucosyl-2-hydroxyflavanone. dG'0 -9.6 +/- 0.5 kcal/mol (eQuilibrator)
14. RXN-11686.c (rxn22052): C-glucosyl-2-hydroxyflavanone => 2 H+ + Isoorientin
15. unnamed reaction (rxn41133): C-glucosyl-2-hydroxyflavanone <=> H2O + Isovitexin
16. unnamed reaction (rxn41342): C-glucosyl-2-hydroxyflavanone <=> 6-C-glucosyl-2-hydroxynaringenin
17. unnamed reaction (rxn42030): UDP-glucose + C-glucosyl-2-hydroxyflavanone => UDP + 2 H+ + 3,5-di-C-glucosyl-2,4,4',6-tetrahydroxydibenzoylmethane
18. unnamed reaction (rxn47101): 3,5-di-C-glucosyl-2,4,4',6-tetrahydroxydibenzoylmethane <=> H2O + H+ + Vicenin-2
19. unnamed reaction (rxn42133): C-glucosyl-2-hydroxyflavanone <=> H2O + 2 H+ + Vitexin
20. unnamed reaction (rxn42744): NADPH + H+ + 4-Coumaroyl-CoA => NADP + 4-hydroxydihydrocinnamoyl-CoA. EC 1.3.1.117; dG'0 -15.5 +/- 0.4 kcal/mol (eQuilibrator)
21. unnamed reaction (rxn48164): UDP-glucose + dibenzoylmethane => UDP + H+ + C-glucosyl-2-hydroxyflavanone. dG'0 -14.2 +/- 0.7 kcal/mol (eQuilibrator)

The MetaCyc pathway above is flavonoid di-C-glucosylation.
Classes: Flavonoid Biosynthesis; Phenylpropanoid Derivative Biosynthesis; Secondary Metabolite Biosynthesis
Contains: naringenin C-glucosylation